CERS3, ceramide synthase 3 (Homo sapiens)

Lipid-related gene in the LIPID MAPS Proteome Database (LMP012383). Gene ID 204219. UniProt Q8IU89.

Synonyms: ARCI9; LASS3;
Map Location: 15q26.3
EC Number: 2.3.1.24
Catalytic Activity: Acyl-CoA + dihydrosphingosine = CoA + N- acyldihydrosphingosine.
Catalytic Activity: Acyl-CoA + sphingosine = CoA + N- acylsphingosine.
Disease: Ichthyosis, congenital, autosomal recessive 9 (ARCI9) [MIM:615023]: A form of autosomal recessive congenital ichthyosis, a disorder of keratinization with abnormal differentiation and desquamation of the epidermis, resulting in abnormal skin scaling over the whole body. The main skin phenotypes are lamellar ichthyosis (LI) and non-bullous congenital ichthyosiform erythroderma (NCIE), although phenotypic overlap within the same patient or among patients from the same family can occur. Lamellar ichthyosis is a condition often associated with an embedment in a collodion-like membrane at birth; skin scales later develop, covering the entire body surface. Non-bullous congenital ichthyosiform erythroderma characterized by fine whitish scaling on an erythrodermal background; larger brownish scales are present on the buttocks, neck and legs Note=The disease is caused by mutations affecting the gene represented in this entry.
Function: Has (dihydro)ceramide synthesis activity with relatively broad substrate specificity, but a preference for C18:0 and other middle- to long-chain fatty acyl-CoAs (By similarity). It is crucial for the synthesis of very long-chain ceramides in the epidermis, to maintain epidermal lipid homeostasis and terminal differentiation
Similarity: Contains 1 homeobox DNA-binding domain
Similarity: Contains 1 TLC (TRAM/LAG1/CLN8) domain
Subcellular Location: Nucleus membrane {ECO:0000255 PROSITE- ProRule:PRU00108}; Multi-pass membrane protein
Tissue Specificity: Expressed in the epidermis, where it localizes at the interface between the stratum granulosum and the stratum corneum (at protein level)
KEGG pathways: Ceramide biosynthesis; Metabolic pathways; Sphingolipid metabolism; Sphingosine biosynthesis
Reactome pathways: Metabolism; Metabolism of lipids and lipoproteins; Sphingolipid de novo biosynthesis; Sphingolipid metabolism
GO function: DNA binding (IEA); sphingosine N-acyltransferase activity (IEA)
GO process: ceramide biosynthetic process (IMP); keratinocyte differentiation (IMP); small molecule metabolic process (TAS); sphingolipid biosynthetic process (TAS); sphingolipid metabolic process (TAS)
GO component: endoplasmic reticulum membrane (TAS); integral component of membrane (IEA); nucleus (IEA)
Domains: Homeobox domain; Homeodomain-like; Longevity assurance, LAG1/LAC1; TRAM/LAG1/CLN8 homology domain